MNXR113923: UDP-N-acetyl-alpha-D-glucosamine:alpha-D-mannosyl-threonyl-[protein] 4-beta-N-acetyl-D-glucosaminyltransferase

Reaction: UDP + 3-O-[N-Acetyl-beta-D-glucosaminyl-(1->4)-alpha-D-mannosyl]-L-threonyl-[protein] + H(+) = UDP-N-acetyl-alpha-D-glucosamine + 3-O-(alpha-D-Mannosyl)-L-threonyl-[protein]
Mass and charge balanced.
Compounds:
- UDP (MNXM1102128; chebi:58223), C9H11N2O12P2, charge -3, SMILES O=C1C=CN([C@@H]2O[C@H](COP(=O)([O-])OP(=O)([O-])[O-])[C@@H](O)[C@H]2O)C(=O)N1
- 3-O-[N-Acetyl-beta-D-glucosaminyl-(1->4)-alpha-D-mannosyl]-L-threonyl-[protein] (MNXM147792; keggC:C20723), C19H31N3O13*2, charge 0, SMILES [*]NC(=O)[C@@H](NC([*])=O)[C@@H](C)O[C@H]1O[C@H](CO)[C@@H](O[C@@H]2O[C@H](CO)[C@@H](O)[C@H](O)[C@H]2NC(C)=O)[C@H](O)[C@@H]1O
- H(+) (MNXM1; mnx:PROTON), H, charge 1, SMILES [H+]
- UDP-N-acetyl-alpha-D-glucosamine (MNXM1104529; chebi:57705), C17H25N3O17P2, charge -2, SMILES CC(=O)N[C@H]1[C@@H](OP(=O)([O-])OP(=O)([O-])OC[C@H]2O[C@@H](N3C=CC(=O)NC3=O)[C@H](O)[C@@H]2O)O[C@H](CO)[C@@H](O)[C@@H]1O
- 3-O-(alpha-D-Mannosyl)-L-threonyl-[protein] (MNXM148645; keggC:C20722), C11H18N2O8*2, charge 0, SMILES [*]NC(=O)[C@@H](NC([*])=O)[C@@H](C)O[C@H]1O[C@H](CO)[C@@H](O)[C@H](O)[C@@H]1O
EC numbers: 2.4.1.312 (protein O-mannose beta-1,4-N-acetylglucosaminyltransferase)

The same reaction in each source database:
- KEGG R10596 (UDP-N-acetyl-alpha-D-glucosamine:alpha-D-mannosyl-threonyl-[protein] 4-beta-N-acetyl-D-glucosaminyltransferase): UDP-N-acetyl-alpha-D-glucosamine + 3-O-(alpha-D-Mannosyl)-L-threonyl-[protein] <=> UDP + 3-O-[N-Acetyl-beta-D-glucosaminyl-(1->4)-alpha-D-mannosyl]-L-threonyl-[protein]
- ModelSEED rxn40350 (UDP-N-acetyl-alpha-D-glucosamine:alpha-D-mannosyl-threonyl-[protein] 4-beta-N-acetyl-D-glucosaminyltransferase): UDP-N-acetylglucosamine + 3-O-(alpha-D-Mannosyl)-L-threonyl-[protein] = UDP + 3-O-[N-Acetyl-beta-D-glucosaminyl-(1->4)-alpha-D-mannosyl]-L-threonyl-[protein]
